MNXR205878: reaction in the MetaNetX namespace

Reaction: PMF (MNXM01) [side 1] + Ketoprofen glucuronide (MNXM738579) [side 1] = PMF (MNXM01) [side 2] + Ketoprofen glucuronide (MNXM738579) [side 2]
Mass and charge balanced. Transport between compartments.

The same reaction in each source database:
- VMH KPROFEN_GLCt2: h [extracellular] + Ketoprofen Glucuronide [extracellular] => h [cytosol] + Ketoprofen Glucuronide [cytosol]
- VMH KPROFEN_GLCt2pp: h [periplasm] + Ketoprofen Glucuronide [periplasm] => h [cytosol] + Ketoprofen Glucuronide [cytosol]
